Complex: Smad3-Smad4 complex
Species: Mus musculus
Database: CORUM
Description: Preferential formation of the R-Smad/Smad4 heterotrimer over the R-Smad homotrimer is largely enthalpy driven, contributed by the unique presence of strong electrostatic interactions within the heterotrimeric interfaces.
Functions: regulation of RNA biosynthetic process; regulation of transcription, DNA-templated; transforming growth factor beta receptor signaling pathway; nucleus
Purification: isothermal titration calorimetry;  x-ray crystallography;  ion exchange chromatography
Reference: PMID 15350224

Subunits (2):
- Smad3 (SMAD family member 3): Mothers against decapentaplegic homolog 3
- Smad4 (SMAD family member 4): Mothers against decapentaplegic homolog 4
